3-sulfopropionyl-CoA ligase subunit HpfY
KEGG ortholog K28640
Symbol: hpfY
EC: 6.2.1.-

## Reactions catalysed
- 3-Sulfopropionyl-CoA + ADP + Orthophosphate <=> 3-Sulfopropionate + ATP + CoA (R13572)

## Pathways
- Sulfoquinovose metabolism (map00566)

## Cross-references
- COG: COG0045

## References
- Chen Y et al. Study of sulfoglycolysis in Enterococcus gilvus reveals a widespread bifurcated pathway for dihydroxypropanesulfonate degradation. iScience 27:111010 (2024) PMID:39429772
